A compound

[Properties]
* Formula: C29H35NO5
* Exact mass: 477.2515
* Mol weight: 477.59

[Classification]
* Lipids > PK  Polyketides > PK11 Cytochalasins
* Natural toxins > Fungal toxins > Mycotoxins > Others

The compound described above: Cytochalasin A
KEGG compound C19953
Also called: (7S,13E,16R,21E)-7-Hydroxy-16-methyl-10-phenyl-24-oxa[14]cytochalasa-6(12),13,21-triene-1,20,23-trione

[Cross-references]
* CAS: 14110-64-6
* PubChem: 135626419
* ChEBI: 144392
* LIPIDMAPS: LMPK11000001
* KNApSAcK: C00011321
